Automatic matches of the figure's words to Homo sapiens gene names (unchecked): DKK1, APC, CTNNB1

Caption: Molecular mechanisms and functions of the Wnt/β-catenin signalling pathway in HFSCs. a In the absence of a Wnt signal for the binding of Wnt inhibitors (e.g., sFRP1, Dkk3, or Wif), a multiprotein complex is formed with APC, Axin, and GSK3, which can target and phosphorylate β-catenin, leading to excessive cytoplasmic β-catenin degradation. b Once Wnt binds to Frizzled and lipoprotein receptor-related protein (Lrp5/6 receptors), the activated receptor complex induces recruitment of certain key components, such as Dvl, which results in the destruction complex disassembling, to prevent β-catenin degradation. Accumulated and stabilized β-catenin is translocated to the nucleus, where it can bind transcription factors (e.g., LEF/TCF family) to promote the expression of target genes, such as Axin2, LEF1 and Lgr5. c Wnt signalling shows a close association with HFSCs in quiescence, activation, and differentiation and even in Wnt-induced tumorigenesis. The T-shaped lines indicate inhibitory interactions involved in this pathway, and the solid arrows indicate activating interactions
Paper: A systematic summary of survival and death signalling during the life of hair follicle stem cells. Xi-Min Hu, et al. Stem Cell Res Ther. 2021;12:453. PMC8359037, F2
Pathway figure: Systematic summary of survival and death signalling during the life of hair follicle stem cells
